ESCRT-III regulates mitophagy under N starvation
GO-CAM causal activity model. Organism: Saccharomyces cerevisiae S288C.

Steps, upstream to downstream:
1. activity of CPX-1624 [direct assay: PMID 29588378]
   occurs in: cytosol [PMID 29588378]
   part of: peroxisome organization [PMID 29588378]
2. activity of CPX-1624 [mutant phenotype: PMID 34089296]
   is causally upstream of or within step 3 (regulation of mitophagy) [mutant phenotype: PMID 34089296]
3. regulation of mitophagy
   occurs in: mitochondrion [PMID 34089296]
   part of: cellular response to nitrogen starvation [PMID 34089296]

Gene products: CPX-1624